Pathway figure: Toll-like Receptor 4, Osteoblasts and Leukemogenesis; the Lesson from Acute Myeloid Leukemia
Paper: Toll-like Receptor 4, Osteoblasts and Leukemogenesis; the Lesson from Acute Myeloid Leukemia. Øystein Bruserud, et al. Molecules. 2022 Feb;27(3):735. PMC8838156, F1
Automatic matches of the figure's words to Homo sapiens gene names (unchecked): MYD88, TRAF6, TLR4, CD14, IRF3

Caption: A simplified overview of the TLR4 main signaling pathway. Binding of ligands leads to TLR4-dimerization causing a conformational change in the C-terminal signaling domain and subsequent binding of adaptor molecules. The latter initiate signaling cascades via the MyD88 dependent and the MyD88 non-dependent/TRIF-dependent pathways. Ultimately, TLR4 signaling leads to nucleus internalization of NFκB and IRF3 and subsequent transcription of inflammatory cytokines and type 1 IFN. The MyD88 dependent pathway interrelates, amongst others, with the MAPK and PI3K/AKT pathways, where the latter additionally signals via NFκB, further increasing cytokine transcription. Abbreviations: AKT, AKT serine/threonine kinase 1 (protein kinase B); IFN, interferon; IRF3, interferon regulatory factor; MAPK, mitogen-activated protein kinase; MD-2, myeloid differentiation factor 2; MyD88, myeloid differentiation primary response gene 88; PI3K, phosphoinositide 3-kinase; TLR4, toll-like receptor 4; TRAF6, tumor necrosis factor receptor-associated factor 6; TRIF, toll-interleukin 1 receptor-domain-containing adapter inducing interferon-β.
